Organism: Escherichia coli K-12
EC: 4.2.1.3
Copies in the complex: 2

## Function
Involved in metabolic process. May have an iron-responsive regulatory function.

## Reactions catalysed
Citric acid => Water + cis-Aconitic acid
cis-Aconitic acid + Water => D-threo-Isocitric acid

Enzyme or complex: Citrate hydro-lyase (cis-aconitate-forming) (Aconitate hydratase 1, acnA, UniProt P25516)